Avermectin biosynthetic gene cluster (DoBISCUIT)

Organism: Streptomyces avermitilis; strain ATCC 31267 (=NBRC 14893)

Genes, in cluster order
- aveR (Aver_00010, AB032524 327-3176, +): LuxR family transcriptional regulator. 4.1 transcriptional regulator
- aveF (Aver_00020, AB032524 4026-3223, -): putative C-5 ketoreductase. 3.3 modification reduction
  note: post-polyketide modification
  PMID 10449723: Organization of the biosynthetic gene cluster for the polyketide anthelmintic macrolide avermectin in Streptomyces avermitilis. (Proc Natl Acad Sci U S A. , 1999) Curator's comment: avermectin生合成gene clusterの報告。 AveF: C5-ketoreductase C-5のketo基はAveFで-OHに還元されてから、AveDでmethyl基を転移されてmethoxy基となると考えられている。 aveD-aveFはひとつの転写ユニット(Ref28で実験あり)。 aveDは、S-adenosyl-L-methionine(SAM)を要求するC5-O-methyltransferaseをコードする(Ref13で実験あり)。 Related Reference ACC Q9ZGC1 NITE Lando_00190 PmId PMID 16283688: LanV, a bifunctional enzyme: aromatase and ketoreductase during landomycin A biosynthesis. (Chembiochem. , 2005) PMID 22633416: Tailoring enzymes involved in the biosynthesis of angucyclines contain latent context-dependent catalytic activities. (Chem Biol. , 2012) PMID 22454092: Elucidation of post-PKS tailoring steps involved in landomycin biosynthesis. (Org Biomol Chem. , 2012) Curator's comment: 37th(Q9ZGC1) 50%, 7e-58 Streptomyces cyanogenus_lanV Reductase homolog [Lando_00190]C-6 ketoreductase --- [PMID: 16283688](2005) rabelomycinを蓄積するS.fradiae urdM(-) mutantでlanVを発現すると、5,6-dehydrationされたurdamycinon B and urdamycin Bが産生された。よってこれに先立つ6-ketoreductionに関連する。 また、9-C-D-Olivosyltetrangulolもこの株によって産生され、LanVがangucycline構造のringAのaromatizationを触媒することを実証する。 urdamycin GTsをすべて欠いたmutant S. fradiae AOでのlanVとlanGT2の同時発現は、aromatic ring Aを持つtetrangulolとglycoside landomycin Hの産生をもたらした。 lanGT2だけではglycosylated angucyclinesが観察されなかったので、LanGT2は基質認識のためaromatized ring Aを必要とする。 補足: refにある論文によると、urdM(-)mutantはC
- aveD (Aver_00030, AB032524 5762-4911, -): C-5 O-methyltransferase. 3.2 modification methylation; EC 2.1.1.-
  note: post-polyketide modification
  PMID 10449723: Organization of the biosynthetic gene cluster for the polyketide anthelmintic macrolide avermectin in Streptomyces avermitilis. (Proc Natl Acad Sci U S A. , 1999) PMID 9469930: Cloning of the gene encoding avermectin B 5-O-methyltransferase in avermectin-producing Streptomyces avermitilis. (Gene. , 1998) Curator's comment: [PMID:10449723](1999) avermectin生合成gene clusterの報告。 AveD: C5-O-methyltransferase aveDは、S-adenosyl-L-methionine(SAM)を要求するC5-O-methyltransferaseをコードする(Ref13)。 ↓そのRef13 [PMID: 9469930](1998)abstract avermectin B 5-O-methyltransferaseを欠いたmutantからのaveDクローニング。 AveDのThr23-->Ileへの置換は、O-methyltransferase activityの不活化を引き起こす。
- aveA1 (Aver_00040, AB032367 6099-18017, +): polyketide synthase. 1.1 PKS
  note: contains a loading module, Ave module 1 and module 2; multifunctional polyketide synthase
  modules and substrates: 0 2-methylbutyryl-CoA for a component; isobutyryl-CoA for b component; 1 methylmalonyl-CoA; not conserved YASHS(S->C); 2 malonyl-CoA
  domain order (lower case is inactive): AT - ACP - KS - AT - KR - ACP - KS - AT - DH - KR - ACP
  PMID 10449723: Organization of the biosynthetic gene cluster for the polyketide anthelmintic macrolide avermectin in Streptomyces avermitilis. (Proc Natl Acad Sci U S A. , 1999) PMID 11780788: Organization of biosynthetic gene cluster for avermectin in Streptomyces avermitilis: analysis of enzymatic domains in four polyketide synthases. (J Ind Microbiol Biotechnol. , 2001) PMID 25581064: Structural and functional analysis of the loading acyltransferase from avermectin modular polyketide synthase. (ACS Chem Biol. , 2015) Curator's comment: [PMID:10449723] (1999) avermectin生合成gene clusterの報告。 AVES1: PKS Loading domain: AT(MB) ACP Module 1: KS AT(P) KR ACP Module 2: KS AT(A) DH KR ACP starter unitはLabeling studies(Ref7)で示されている。 valine(isobutyryl-CoA)からmajor a component、 isoleucine (2-methylbutyryl-CoA)からminor b componentを得る と本文にあるが、構造と名前を確認すると由来が逆のようである。 -- [PMID:11780788] (2001) PKSに関する続報。 Avermectinsの名称は C5が、-OCH3だとA, -OHだとB C22-23が、CH=CHだと1, CH2-CH(OH)だと2 C25が、CH3CH2CH(CH3)-だとa, CH3CH(CH3)-だとb
- aveA2 (Aver_00050, AB032367 18069-36788, +): polyketide synthase. 1.1 PKS
  note: contains Ave module 3, module 4, module 5 and module 6; multifunctional polyketide synthase
  modules and substrates: 3 malonyl-CoA; 4 malonyl-CoA; not conserved HAFHS(H->N); 5 malonyl-CoA; 6 methylmalonyl-CoA; not conserved YASHS(S->C)
  domain order (lower case is inactive): KS - AT - ACP - KS - AT - KR - ACP - KS - AT - KR - ACP - KS - AT - DH - KR - ACP
  PMID 10449723: Organization of the biosynthetic gene cluster for the polyketide anthelmintic macrolide avermectin in Streptomyces avermitilis. (Proc Natl Acad Sci U S A. , 1999) PMID 11780788: Organization of biosynthetic gene cluster for avermectin in Streptomyces avermitilis: analysis of enzymatic domains in four polyketide synthases. (J Ind Microbiol Biotechnol. , 2001) Curator's comment: [PMID:10449723] (1999) avermectin生合成gene clusterの報告。 AVES2: PKS Module 3: KS AT(A) ACP Module 4: KS AT(A) KR ACP Module 5: KS AT(A) KR ACP Module 6: KS AT(P) DH KR ACP -- [PMID:11780788] (2001) PKSに関する続報。
- aveC (Aver_00060, AB032367 36785-37828, +): cyclase/dehydratase. spiroketal moiety C22-23 dehydration; 3.4 other modification
  note: involved in postpolyketide modification
  PMID 10449723: Organization of the biosynthetic gene cluster for the polyketide anthelmintic macrolide avermectin in Streptomyces avermitilis. (Proc Natl Acad Sci U S A. , 1999) PMID 15721808: Semi-synthetic DNA shuffling of aveC leads to improved industrial scale production of doramectin by Streptomyces avermitilis. (Metab Eng. , 2005) PMID 18824353: Engineering of avermectin biosynthetic genes to improve production of ivermectin in Streptomyces avermitilis. (Bioorg Med Chem Lett. , 2008) PMID 23294008: Spiroketal formation and modification in avermectin biosynthesis involves a dual activity of AveC. (J Am Chem Soc. , 2013) Curator's comment: [PMID:10449723](1999) avermectin生合成gene clusterの報告。 AveC: ? 塩基配列解析から、aveCはaveA2と翻訳共役であると示唆される。 aveCのmutationはC22-23でbeta-hydroxy carbonを含むcomponent 2の産生を導くが、AveC推定AA配列とputative dehydrataseのactive site motifの間に相同性はない。したがって、AveCの機能は明らかでない。Postpolyketide修飾に関与するのかもしれない。 --- [PMID: 15721808](2005)abstract aveC shuffled gene(bestは10 mutations)は、avermectin analogであるdoramectin(CHC-B1)のCHC-B2に対する比率を増やす。 --- [PMID: 18824353](2008) aveCの発現量はivermectin(avermectin BのC22-23が還元されている化合物)の収量を左右する。 ivermectin産生株ではaveC発現量が少ない。 この株でaveC過剰発現するとivermectin収量は2倍に増える。 avermectin生合成におけるAveCの機能と、AveC and AveA2 DH2 domainとの関係を調査中。 --- [PMID: 23294008](2013) abstract: AveCはdihydroxy-ketone polyketide中間体の立体特異的なspiroketalizationと、spiroketal多様性の位置特異的な飽和特性を決定する任意のdehydrationを触媒するdual functionを持つ。 MeiCはAveCのspirocyclase活性を置換できるが、独立したdehydratase活性を欠く。 AveC and MeiCによって媒介
- aveE (Aver_00070, AB032367 39282-37912, -): cytochrome P450. furan ring; 3.3 modification reduction
  note: probabry catalyzes furan ring formation at C6 to C8
  PMID 10449723: Organization of the biosynthetic gene cluster for the polyketide anthelmintic macrolide avermectin in Streptomyces avermitilis. (Proc Natl Acad Sci U S A. , 1999) PMID 7868391: Production of 6,8a-seco-6,8a-deoxy derivatives of avermectins by a mutant strain of Streptomyces avermitilis. (J Antibiot (Tokyo). , 1995) Curator's comment: [PMID:10449723](1999) avermectin生合成gene clusterの報告。 AveE: Cytochrome P450 hydroxylase PKS aveA4 and aveA3とひとつの転写unitであるかもしれない。 AveEのC末の推定AA配列はcytochrome P450 hydroxylaseのコンセンサス配列に似ていることと既報(Ref26)の相補特性から、AveEはC8aでallylic methyl residueに酸素原子を導入してフラン環閉鎖をするCYP450 hydroxylaseであることが示唆されている。 --- Ref26[PMID: 7868391](1995) derivative strain K2057 (aveD aveE X)が産生したavermectin関連化合物はC-6, C-8aでフラン環を欠いていた。 K2057の相補実験あり。AveEを完全に含むfragmentで強く相補される。
- aveA3 (Aver_00080, AB032367 56032-39434, -): polyketide synthase. 1.1 PKS
  note: contains Ave module 7, module 8 and module 9; multifunctional polyketide synthase
  modules and substrates: 7 methylmalonyl-CoA; not conserved YASHS(S->C); 8 malonyl-CoA; 9 methylmalonyl-CoA; not conserved YASHS(S->C)
  domain order (lower case is inactive): KS - AT - dh - KR - ACP - KS - AT - DH - KR - ACP - KS - AT - DH - KR - ACP
  PMID 10449723: Organization of the biosynthetic gene cluster for the polyketide anthelmintic macrolide avermectin in Streptomyces avermitilis. (Proc Natl Acad Sci U S A. , 1999) PMID 11780788: Organization of biosynthetic gene cluster for avermectin in Streptomyces avermitilis: analysis of enzymatic domains in four polyketide synthases. (J Ind Microbiol Biotechnol. , 2001) Curator's comment: [PMID:10449723] (1999) avermectin生合成gene clusterの報告。 AVES3: PKS Module 7: KS AT(P) DH* KR ACP Module 8: KS AT(A) DH KR ACP Module 9: KS AT(P) DH KR ACP -- [PMID:11780788] (2001) PKSに関する続報。
- aveA4 (Aver_00090, AB032367 70855-56210, -): polyketide synthase. 1.1 PKS
  note: contains Ave module 10, module 11 and module 12; multifunctional polyketide synthase
  modules and substrates: 10 malonyl-CoA; 11 methylmalonyl-CoA; not conserved YASHS(Y->W); 12 malonyl-CoA
  domain order (lower case is inactive): KS - AT - kr - ACP - KS - AT - ACP - KS - AT - DH - KR - ACP - TE
  PMID 10449723: Organization of the biosynthetic gene cluster for the polyketide anthelmintic macrolide avermectin in Streptomyces avermitilis. (Proc Natl Acad Sci U S A. , 1999) PMID 11780788: Organization of biosynthetic gene cluster for avermectin in Streptomyces avermitilis: analysis of enzymatic domains in four polyketide synthases. (J Ind Microbiol Biotechnol. , 2001) Curator's comment: [PMID:10449723] (1999) avermectin生合成gene clusterの報告。 AVES4: PKS Module 10: KS AT(A) KR* ACP Module 11: KS AT(P) ACP Module 12: KS AT(A) DH KR ACP TE -- [PMID:11780788] (2001) PKSに関する続報。
- orf-1 (Aver_00100, AB032523 71115-71828, +): putative oxidoreductase. 5.1 general function
  note: contains NAD(P)H binding domain; not function in avermectin biosynthesis
  PMID 10449723: Organization of the biosynthetic gene cluster for the polyketide anthelmintic macrolide avermectin in Streptomyces avermitilis. (Proc Natl Acad Sci U S A. , 1999) Curator's comment: avermectin生合成gene clusterの報告。 ORF 1: Reductase? avermectin生合成では機能しないのかもしれない。 Family/Domain FD IPR002198 Curator's comment: [IPR002198] Short-chain dehydrogenase/reductase SDR (Family) function; oxidoreductase activity
- aveBI (Aver_00110, AB032523 71886-73124, +): glycosyltransferase. 2.3 modification addition of sugar moiety
  note: transfer of oleandrose onto polyketide-derived aglycons
  PMID 10449723: Organization of the biosynthetic gene cluster for the polyketide anthelmintic macrolide avermectin in Streptomyces avermitilis. (Proc Natl Acad Sci U S A. , 1999) PMID 11451669: Insights about the biosynthesis of the avermectin deoxysugar L-oleandrose through heterologous expression of Streptomyces avermitilis deoxysugar genes in Streptomyces lividans. (Chem Biol. , 2001) PMID 17177349: The in vitro characterization of the iterative avermectin glycosyltransferase AveBI reveals reaction reversibility and sugar nucleotide flexibility. (J Am Chem Soc. , 2006) Curator's comment: [PMID:10449723](1999) avermectin生合成gene clusterの報告。 AveBI: Glycosyl transferase 明らかにaglyconeへoleandroseを移動するglycosyltransferaseだとの記述があるが、この論文で実験しているわけではない。 --- [PMID: 11451669](2001) AveBI = AvrB S. lividansでS. avermitilis avrBCDEFGHI を発現させて外因性aglyconeと反応させるとavermectin産生可能だが、avrCDEFGHI (delta-avrB)だと不可能。 avrBを含みその他の修飾があるplasmidでは、L-oleandroseではなくL-olivoseとそのC3立体異性体L-digitoxose(A1a1, 2)やD-olivose(A1a3)などを糖鎖として持つavermectin誘導体が得られたことから、ある程度の柔軟性を持つglycosyltransferaseである。 D-olivose同士を相互接続できない。disaccharideの移動はできない。 --- [PMID:17177349](2006)abstract glycosyltransferase AveBI のin vitro characterization. AveBI はoleandroseの2つの分離した反復性付加を触媒する。 また、可逆性にも反応する。 糖ヌクレオチド、aglyconesともに柔軟な受け入れが可能。
- aveBII (Aver_00120, AB032523 74109-73030, -): putative dTDP-glucose 4,6-dehydratase. L-oleandrose; 2.3 modification addition of sugar moiety; EC 4.2.1.46
  note: function in oleandrose biosynthesis
  PMID 10449723: Organization of the biosynthetic gene cluster for the polyketide anthelmintic macrolide avermectin in Streptomyces avermitilis. (Proc Natl Acad Sci U S A. , 1999) PMID 11451669: Insights about the biosynthesis of the avermectin deoxysugar L-oleandrose through heterologous expression of Streptomyces avermitilis deoxysugar genes in Streptomyces lividans. (Chem Biol. , 2001) Curator's comment: [PMID:10449723](1999) avermectin生合成gene clusterの報告。 AveBII: dTDP-glucose 4,6-dehydratase この論文で実験確認しているわけではない。 --- [PMID: 11451669](2001) S.lividansでS.avermitilis avrBCDEFGHIを発現させて外因性aglyconeと反応させて産物解析。 thymidylyl transferase (avrD/aveBIII)と、続くdehydratase (avrC/aveBII)の反応は、細菌における6-deoxyhexoses形成で共通のfirst 2stepsである。 ということで特に実験的に確かめていはいない。 Related Reference ACC Q54116 PmId PMID 7883182: Cloning of the genes encoding thymidine diphosphoglucose 4,6-dehydratase and thymidine diphospho-4-keto-6-deoxyglucose 3,5-epimerase from the erythromycin-producing Saccharopolyspora erythraea. (Gene. , 1995) Curator's comment: 7th(Q54116) 69%, 1e-132 Saccharopolyspora erythraea_gdh dTDP-glucose 4,6-dehydratase(EC 4.2.1.46) gdhをE.coliで発現、抽出、精製して活性確認。
- aveBIII (Aver_00130, AB032523 74993-74094, -): putative glucose-1-phosphate thymidylyltransferase putative dTDP-glucose synthase. L-oleandrose; 2.3 modification addition of sugar moiety; EC 2.7.7.24
  note: function in oleandrose biosynthesis
  PMID 10449723: Organization of the biosynthetic gene cluster for the polyketide anthelmintic macrolide avermectin in Streptomyces avermitilis. (Proc Natl Acad Sci U S A. , 1999) PMID 11451669: Insights about the biosynthesis of the avermectin deoxysugar L-oleandrose through heterologous expression of Streptomyces avermitilis deoxysugar genes in Streptomyces lividans. (Chem Biol. , 2001) Curator's comment: [PMID:10449723](1999) avermectin生合成gene clusterの報告。 AveBIII: alpha-D-Glucose-1-phosphate thymidylyltransferase この論文で実験確認しているわけではない。 --- [PMID: 11451669](2001) S.lividansでS.avermitilis avrBCDEFGHIを発現させて外因性aglyconeと反応させて産物解析。 thymidylyl transferase (avrD/aveBIII)と、続くdehydratase (avrC/aveBII)の反応は、細菌における6-deoxyhexoses形成で共通のfirst 2stepsである。 ということで特に実験的に確かめていはいない。 Related Reference ACC Q9AGY4 PmId PMID 12147463: Homologs of the Rml enzymes from Salmonella enterica are responsible for dTDP-beta-L-rhamnose biosynthesis in the gram-positive thermophile Aneurinibacillus thermoaerophilus DSM 10155. (Appl Environ Microbiol. , 2002) Curator's comment: 65th(Q9AGY4) 58%, 8e-98 Aneurinibacillus thermoaerophilus_rmlA Glucose-1-phosphate thymidylyltransferase(EC 2.7.7.24) 活性測定あり
- aveBIV (Aver_00140, AB032523 75119-76150, +): putative NDP-hexose C-4 ketoreductase. L-oleandrose; 2.3 modification addition of sugar moiety
  note: function in oleandrose biosynthesis
  PMID 10449723: Organization of the biosynthetic gene cluster for the polyketide anthelmintic macrolide avermectin in Streptomyces avermitilis. (Proc Natl Acad Sci U S A. , 1999) PMID 11451669: Insights about the biosynthesis of the avermectin deoxysugar L-oleandrose through heterologous expression of Streptomyces avermitilis deoxysugar genes in Streptomyces lividans. (Chem Biol. , 2001) Curator's comment: [PMID:10449723](1999) avermectin生合成gene clusterの報告。 AveBIV: dTDP-4-keto-6-deoxy-L-hexose 4-reductase この論文で実験確認しているわけではない。 --- [PMID: 11451669](2001) avrE/aveBIV: dTDP-4-ketohexulose reductase 4-ketoreductase_AvrEはaglyconeへ糖を付着する前の最終ステップを触媒すると考えられている。 S.lividansでS.avermitilis avrBCDEFGHIを発現させて外因性aglyconeと反応させて産物解析。 どちらもketoreductaseをコードするとされるavrIとavrEを欠いたdelta-avrIEの発現ではderivativesも産生されるがavermectin A1aの産生も可能。よって代替経路がある模様。 Related Reference ACC Q2PC38 NITE Rubra_00520 PmId PMID 16614891: Functional characterization of ketoreductase (rubN6) and aminotransferase (rubN4) genes in the gene cluster of Streptomyces achromogenes var. rubradiris. (Biotechnol Lett. , 2006) Curator's comment: 5th(Q2PC38) 53%, 9e-72 Streptomyces achromogenes subsp. rubradiris_rubN6 [Rubra_00520] NDP-hexose C-4 ketoreductase rubN6 and rubN4をHis-tagged fusion proteinsとしてE.coliで異種性に発現。 それぞれのdTDP-glucose 4-ketoreductase and dTDP-glucose 3-aminotransferaseの機能性を、in vitro enzyme assayによって検証。
- aveBV (Aver_00150, AB032523 76881-76204, -): NDP-hexose 5-epimerase. L-oleandrose; 2.3 modification addition of sugar moiety; EC 5.1.3.-
  note: function in oleandrose biosynthesis
  PMID 10449723: Organization of the biosynthetic gene cluster for the polyketide anthelmintic macrolide avermectin in Streptomyces avermitilis. (Proc Natl Acad Sci U S A. , 1999) PMID 11451669: Insights about the biosynthesis of the avermectin deoxysugar L-oleandrose through heterologous expression of Streptomyces avermitilis deoxysugar genes in Streptomyces lividans. (Chem Biol. , 2001) Curator's comment: [PMID:10449723](1999) avermectin生合成gene clusterの報告。 AveBV: dTDP-4-keto-6-deoxyhexose 3,5-epimerase この論文で実験確認しているわけではない。 --- [PMID: 11451669](2001) Table1. avrF/aveBV: dTDP-4-keto-6-deoxyglucose 3-epimerase  (本文を読むと5-epimeraseの間違いと思われる。) S.lividansでS.avermitilis avrBCDEFGHIを発現させて外因性aglyconeと反応させて産物解析。 delta-avrFな発現株では、C-13にD-olivoseが1つbeta-glycoside結合したavermectin A1a3を産生する。 avermectin A1a3を産生できるのはdelta-avrFのみ。 C-3での立体化学は最終的に3-O-methyltransferaseによって決定されるので、AvrF proteinは5-epimeraseであって3,5-epimeraseではない。
- aveBVI (Aver_00160, AB032523 78352-76943, -): putative NDP-hexose 2,3-dehydratase. L-oleandrose; 2.3 modification addition of sugar moiety
  note: function in oleandrose biosynthesis
  PMID 10449723: Organization of the biosynthetic gene cluster for the polyketide anthelmintic macrolide avermectin in Streptomyces avermitilis. (Proc Natl Acad Sci U S A. , 1999) PMID 11451669: Insights about the biosynthesis of the avermectin deoxysugar L-oleandrose through heterologous expression of Streptomyces avermitilis deoxysugar genes in Streptomyces lividans. (Chem Biol. , 2001) Curator's comment: [PMID:10449723](1999) avermectin生合成gene clusterの報告。 AveBVI: dTDP-4-keto-6-deoxy-L-hexose 2,3-dehydratase この論文で実験確認しているわけではない。 --- [PMID: 11451669](2001) avrG/aveBVI: dTDP-4-keto-6-deoxyglucose 2,3-dehydratase oleandroseとmycaroseの生合成を参照して、6-deoxyhexoses形成共通2stepsの後は、avrG/aveBVI(encoding a C-2,3-dehydratase) and avrI/aveBVIII (encoding a C-3-ketoreductase)が関連するC-2 deoxygenationが起こると言っている。 S.lividansでS.avermitilis avrBCDEFGHIを発現させて外因性aglyconeと反応させて産物解析。 delta-avrGな発現は実験していない。 Related Reference ACC Q845B8 PmId PMID 12889805: Functional identification of rub52 gene involved in the biosynthesis of rubradirin. (Biotechnol Lett. , 2003) Curator's comment: 16th(Q845B8) 60%, 1e-144 Streptomyces achromogenes_rub52 DTDP-glucose-2,3-dehydratase Streptomyces achromogenes var. nibradiris NRRL3061のrub52を、E.coliで可溶性His-tagged fusion proteinとして発現。in vitro enzyme assayからthymidine diphospho-4-keto-6-deoxyglucoseのC-2 deoxygenation機能性が割り当てられた。 ACC Q9ALN6 NITE Spino_00070 PmId PMID 18345667: In vitro characterization of the enzymes involved in TDP-D-forosamine biosynthesis in the spinosyn pathway 
- aveBVII (Aver_00170, AB032523 79122-78349, -): NDP-hexose C-3 O-methyltransferase. L-oleandrose; 2.3 modification addition of sugar moiety; EC 2.1.1.-
  note: function in oleandrose biosynthesis
  PMID 10449723: Organization of the biosynthetic gene cluster for the polyketide anthelmintic macrolide avermectin in Streptomyces avermitilis. (Proc Natl Acad Sci U S A. , 1999) PMID 11451669: Insights about the biosynthesis of the avermectin deoxysugar L-oleandrose through heterologous expression of Streptomyces avermitilis deoxysugar genes in Streptomyces lividans. (Chem Biol. , 2001) Curator's comment: [PMID:10449723](1999) avermectin生合成gene clusterの報告。 AveBVII: dTDP-6-deoxy-L-hexose 3-O-methyltransferase この論文で実験確認しているわけではない。 --- [PMID: 11451669](2001) avrH/aveBVII: dTDP-6-deoxy-L-hexose 3-O-methyltransferase S.lividansでS.avermitilis avrBCDEFGHIを発現させて外因性aglyconeと反応させて産物解析。 delta-avrHな発現株では、C-3でmethyl化されていないsugar(L-olivose, L-digitoxose)を持ったavermectin derivativesを産生する。 AvrH methyltransferaseはC-3でequatorialなhydroxyl基をmethylateする。axial C-3 hydroxyl基はできない。C-3の立体配置はAvrH methyltransferaseによって最終的に決定される。
- aveBVIII (Aver_00180, AB032523 80252-79209, -): putative dTDP-hexose C-3 ketoreductase. L-oleandrose axial-OH; 2.3 modification addition of sugar moiety

PKS Type: TypeI modular
Starter Unit: Avermectin a: 2-methylbutyryl-CoA, Avermectin b: isobutyryl-CoA
Chain Length: 13
Sugar Unit: L-oleandrose
Classification: Other Macrocyclic Lactone
Activity: Anthelmintic
Composition: Avermectin B1a: C48H72O14, Avermectin

References
Production of 6,8a-seco-6,8a-deoxy derivatives of avermectins by a mutant strain of Streptomyces avermitilis. Pang CH, Matsuzaki K, Ikeda H, Tanaka H, Omura S. J Antibiot (Tokyo). 48 (1995) 59-66, PMID 7868391
Cloning of the gene encoding avermectin B 5-O-methyltransferase in avermectin-producing Streptomyces avermitilis. Ikeda H, Wang LR, Ohta T, Inokoshi J, Omura S. Gene. 206 (1998) 175-80, PMID 9469930
Organization of the biosynthetic gene cluster for the polyketide anthelmintic macrolide avermectin in Streptomyces avermitilis. Ikeda H, Nonomiya T, Usami M, Ohta T, Omura S. Proc Natl Acad Sci U S A. 96 (1999) 9509-14, PMID 10449723
Insights about the biosynthesis of the avermectin deoxysugar L-oleandrose through heterologous expression of Streptomyces avermitilis deoxysugar genes in Streptomyces lividans. Wohlert S, Lomovskaya N, Kulowski K, Fonstein L, Occi JL, Gewain KM, MacNeil DJ, Hutchinson CR. Chem Biol. 8 (2001) 681-700, PMID 11451669
Organization of biosynthetic gene cluster for avermectin in Streptomyces avermitilis: analysis of enzymatic domains in four polyketide synthases. Ikeda H, Nonomiya T, Omura S. J Ind Microbiol Biotechnol. 27 (2001) 170-6, PMID 11780788
Semi-synthetic DNA shuffling of aveC leads to improved industrial scale production of doramectin by Streptomyces avermitilis. Stutzman-Engwall K, Conlon S, Fedechko R, McArthur H, Pekrun K, Chen Y, Jenne S, La C, Trinh N, Kim S, Zhang YX, Fox R, Gustafsson C, Krebber A. Metab Eng. 7 (2005) 27-37, PMID 15721808
The in vitro characterization of the iterative avermectin glycosyltransferase AveBI reveals reaction reversibility and sugar nucleotide flexibility. Zhang C, Albermann C, Fu X, Thorson JS. J Am Chem Soc. 128 (2006) 16420-1, PMID 17177349
Engineering of avermectin biosynthetic genes to improve production of ivermectin in Streptomyces avermitilis. Li M, Chen Z, Lin X, Zhang X, Song Y, Wen Y, Li J. Bioorg Med Chem Lett. 18 (2008) 5359-63, PMID 18824353
Characterization of a regulatory gene, aveR, for the biosynthesis of avermectin in Streptomyces avermitilis. Kitani S, Ikeda H, Sakamoto T, Noguchi S, Nihira T. Appl Microbiol Biotechnol. 82 (2009) 1089-96, PMID 19148632
The pathway-specific regulator AveR from Streptomyces avermitilis positively regulates avermectin production while it negatively affects oligomycin biosynthesis. Guo J, Zhao J, Li L, Chen Z, Wen Y, Li J. Mol Genet Genomics. 283 (2010) 123-33, PMID 20012992
Direct proteomic mapping of Streptomyces avermitilis wild and industrial strain and insights into avermectin production. Yin P, Li YY, Zhou J, Wang YH, Zhang SL, Ye BC, Ge WF, Xia YL. J Proteomics. 79 (2013) 1-12, PMID 23201115
Spiroketal formation and modification in avermectin biosynthesis involves a dual activity of AveC. Sun P, Zhao Q, Yu F, Zhang H, Wu Z, Wang Y, Wang Y, Zhang Q, Liu W. J Am Chem Soc. 135 (2013) 1540-8, PMID 23294008
Structural and functional analysis of the loading acyltransferase from avermectin modular polyketide synthase. Wang F, Wang Y, Ji J, Zhou Z, Yu J, Zhu H, Su Z, Zhang L, Zheng J. ACS Chem Biol. 10 (2015) 1017-25, PMID 25581064
The PhoP transcription factor negatively regulates avermectin biosynthesis in Streptomyces avermitilis. Yang R, Liu X, Wen Y, Song Y, Chen Z, Li J. Appl Microbiol Biotechnol. 99 (2015) 10547-57, PMID 26298701